Target: UQCC1
Organism: Homo sapiens
Identifier: Q9NVA1
Protein name: Ubiquinol-cytochrome c reductase complex assembly factor 1

Regulation collected from pathway and interaction resources:
1. AR (Androgen receptor) regulates transcription of UQCC1 [HTRIdb; PMID 20610535]

Intercellular roles and location: intracellular, transmembrane